Relations of Homo sapiens GSDME in PhosphoSitePlus, through Pathway Commons

GSDME has its phosphorylation controlled by PRKAA1 [PMID 24719451, 30976076, 37460805]; PRKAA2 [PMID 24719451, 30976076, 37460805].